Mir449a (MGI:MGI:3619407)
Organism: Mus musculus
Type: Gene Ontology causal activity model

Annotated activities:
- Mir449a acts causally upstream of or within regulation of gene expression [PMID 19056356]
- Mir449a acts causally upstream of or within negative regulation of gene expression [PMID 24982181]
- Mir449a acts causally upstream of or within post-embryonic development [PMID 24982181]
- Mir449a acts causally upstream of or within cellular response to leukemia inhibitory factor [PMID 20439489]
- Mir449a acts causally upstream of or within multicellular organism growth [PMID 24982181]
- Mir449a acts causally upstream of or within motile cilium assembly [PMID 24982181]
- Mir449a acts causally upstream of or within spermatogenesis [PMID 24982181]
- Mir449a acts causally upstream of or within embryonic brain development [PMID 24982181]